ADRB1: innate immunity interactions
Curated in InnateDB. Organism: Homo sapiens.

- ADRB1 interacts with DLG1 (physical association). coimmunoprecipitation, epithelial cell, embryonic kidney cell line, PMID 24324269
- ADRB1 interacts with Dlg4 (physical association). pull down, fibroblast, kidney, PMID 15358775
- ADRB1 interacts with GOPC (physical association). pull down, fibroblast, kidney, PMID 15358775; anti tag coimmunoprecipitation, fibroblast, kidney, PMID 15358775
- GPRASP1 interacts with ADRB1 (physical association). pull down, PMID 15452121
- SNTA1 physically interacts with ADRB1 (physical interaction). peptide array, PMID 15123239; unspecified method, PMID 15123239